LCB1, serine C-palmitoyltransferase LCB1 (Saccharomyces cerevisiae S288c)
============================================================

Lipid-related gene in the LIPID MAPS Proteome Database (LMP007212). Gene ID 855342. UniProt P25045.

Synonyms: END8; TSC2
EC Number: 2.3.1.50
Catalytic Activity: Palmitoyl-CoA + L-serine = CoA + 3-dehydro-D- sphinganine + CO(2). {ECO:0000269 PubMed:10713067, ECO:0000269 PubMed:11781309, ECO:0000269 PubMed:15485854, ECO:0000269 PubMed:8058731}.
Cofactor: Name=pyridoxal 5'-phosphate; Xref=ChEBI:CHEBI:597326;
Function: Component of serine palmitoyltransferase (SPT), which catalyzes the committed step in the synthesis of sphingolipids, the condensation of serine with palmitoyl CoA to form the long chain base 3-ketosphinganine. {ECO:0000269 PubMed:11781309, ECO:0000269 PubMed:8058731}.
Pathway: Lipid metabolism; sphingolipid metabolism.
Similarity: Belongs to the class-II pyridoxal-phosphate-dependent aminotransferase family. {ECO:0000305}.
Subcellular Location: Cytoplasm. Endoplasmic reticulum membrane; Multi-pass membrane protein.
Subunit: LCB1 and LCB2 encode essential subunits of the enzyme and form a heterodimer. Component of the SPOTS complex, at least composed of LCB1/2 (LCB1 and/or LCB2), ORM1/2 (ORM1 and/or ORM2), SAC1 and TSC3. Interacts with LCB2 and TSC3. {ECO:0000269 PubMed:10713067, ECO:0000269 PubMed:11781309, ECO:0000269 PubMed:15485854, ECO:0000269 PubMed:20182505, ECO:0000269 PubMed:8058731}.
KEGG pathways: Sphingolipid metabolism
BioCyc pathways: sphingolipid biosynthesis
Reactome pathways: Sphingolipid de novo biosynthesis
GO function: pyridoxal phosphate binding (IEA); serine C-palmitoyltransferase activity (IMP)
GO process: sphingolipid biosynthetic process (IMP)
GO component: integral component of membrane (IEA); serine C-palmitoyltransferase complex (IMP); SPOTS complex (IDA)
Domains: Aminotransferase, class I/classII; Pyridoxal phosphate-dependent transferase; Pyridoxal phosphate-dependent transferase, major region, subdomain 1